PHPT1 (phosphohistidine phosphatase 1)
Signalling relations curated in SPIKE. Organism: Homo sapiens.

- Interacts with: ATXN1 (IP) [PMID 16713569]; PPP1R16A (IP) [PMID 16169070, 16713569]; TRAF6 (Y2H) [PMID 17145710, 17353931]; DNMT3L (IP) [PMID 16189514, 16713569]; RAPGEF4 (IP) [PMID 16713569]; KIAA1217 (IP) [PMID 16713569]